Left side:
- a (7R,8R)-7,8-dihydroxy-C2-C8-saturated long-chain fatty acyl-[ACP]: GENERIC:13419; reactive part an O-[S-((7R,8R)-7,8-dihydroxy-C2-C8-saturated long-chain fatty acyl)pantetheine-4-phosphoryl]-L-serine residue (CHEBI:136908)
- reduced [flavodoxin]: GENERIC:10622; reactive part FMNH2 (CHEBI:57618)
- O2 [dioxygen]: CHEBI:15379; formula O2, charge 0; SMILES O=O
Right side:
- 7-oxoheptanoyl-[ACP]: GENERIC:13420; reactive part O-(S-7-oxoheptanoylpantetheine-4'-phosphoryl)serine residue (CHEBI:136910)
- a fatty aldehyde [fatty aldehyde]: CHEBI:35746; formula CHOR, charge 0; SMILES *C=O
- oxidized [flavodoxin]: GENERIC:10623; reactive part FMN (CHEBI:58210)
- H(+) [hydron]: CHEBI:15378; formula H, charge 1; SMILES [H+]
- 2 x H2O [water]: CHEBI:15377; formula H2O, charge 0; SMILES O
Reaction SMILES (left to right): *N[C@@H](COP(=O)([O-])OCC(C)(C)[C@@H](O)C(=O)NCCC(=O)NCCSC(=O)CCCCC[C@@H](O)[C@@H](*)O)C(*)=O.CC1=C(C)C=C2C(=C1)NC1=C(NC(=O)NC1=O)N2C[C@H](O)[C@H](O)[C@H](O)COP(=O)([O-])[O-].O=O>>*N[C@@H](COP(=O)([O-])OCC(C)(C)[C@@H](O)C(=O)NCCC(=O)NCCSC(=O)CCCCCC=O)C(*)=O.*C([H])=O.CC1=C(C)C=C2C(=C1)/N=C1/C(=O)[N-]C(=O)N=C1N2C[C@H](O)[C@H](O)[C@H](O)COP(=O)([O-])[O-].[H]O[H].[H]O[H].[H+]
Status: approved, chemically balanced.

Literature: PMID:11368323

These participants make up RHEA:52980: a (7R,8R)-7,8-dihydroxy-C2-C8-saturated long-chain fatty acyl-[ACP] + reduced [flavodoxin] + O2 = 7-oxoheptanoyl-[ACP] + a fatty aldehyde + oxidized [flavodoxin] + 2 H2O + H(+)
Cross-references: MetaCyc RXN-13991
Comment: RHEA:52984 part of RHEA:52852
